MNXR106066: Resistance-Nodulation-Cell Division (RND)

Reaction: hydrogencarbonate [side 1] + Glutathionyl-leuc4 [side 1] + taurolithocholate [side 2] = hydrogencarbonate [side 2] + Glutathionyl-leuc4 [side 2] + taurolithocholate [side 1]
Mass and charge balanced. Transport between compartments.
Compounds:
- hydrogencarbonate (MNXM1094693; chebi:17544), CHO3, charge -1, SMILES [H]OC(=O)[O-]
- Glutathionyl-leuc4 (MNXM162246; biggM:HC02199)
- taurolithocholate (MNXM731413; chebi:17179), C26H44NO5S, charge -1, SMILES C[C@H](CCC(=O)NCCS(=O)(=O)[O-])[C@H]1CC[C@H]2[C@@H]3CC[C@@H]4C[C@H](O)CC[C@]4(C)[C@H]3CC[C@]12C
EC numbers: 2.A.60.1.14

The same reaction in each source database:
- BiGG r2169 (Resistance-Nodulation-Cell Division (RND)): Bicarbonate [extracellular] + Taurolithocholate [cytosol] + Glutathionyl-leuc4 [extracellular] = Bicarbonate [cytosol] + Taurolithocholate [extracellular] + Glutathionyl-leuc4 [cytosol]
